Gene list: RAMONELL_CRAB-SHELL-CHITIN-TREATED_SEEDLING_DN
Species: Arabidopsis thaliana
Database: PlantGSEA
Description: Repressed at Least 1.5-Fold in the Crab Shell Chitin Mixture-Treated Seedlings (Table S 5 PubmedID:15923325)
Collection: Literature

Genes (248):
AT1G32570 WRKY69 PUT2 AT5G41650 AT4G28890 RIC1 AT5G26080 CYP705A18 AT2G34340 AT4G13860 ABCG14 PERK13 LBD21 AFB2 GAMT2 AT1G12160 RALF23 AT2G02630 EMB93 AT4G34630 AT3G07730 AT4G21880 AT5G65660 AT1G04930 AT5G43590
FLA6 AT1G76170 AT3G58520 CNGC15 AT5G10130 NIP2;1 AT5G55790 ARO1 AT5G15780 UGT72E2 AT3G53940 AT4G29270 AT3G19470 AT1G70350 scpl6 HAT9 CYP706A4 FUT5 CRF7 AGP17 CYP88A3 CYP705A3 EXL5 CXE18 AT4G31320
AT2G02700 AT1G49150 AT5G16380 MAKR3 CYP86C3 RAD52-2 CLH2 bZIP58 NAC3 AT3G01260 AT5G46230 GH9C1 RPF3 AT1G16800 EXT6 AT1G44835 AT5G43180 NACA3 MLO15 ABCG39 MES1 GSTF11 AT1G14890 AT2G44630 AT4G15060
AT3G13900 AT2G13840 AT4G29530 AT5G44920 AT3G22550 AT1G67300 PBS2 EXT3 AT1G15870 AT3G02910 AT1G50000 LSH9 AT5G24313 AT3G30320 AT2G41780 PME31 TIM8 CRK37 AT3G56160 AT4G30400 AT4G34600 GH9B18 LOG5 AT4G15390 AT5G14410
AT1G75980 AT3G63220 AT1G26250 AT5G07960 PIRL3 AT1G08180 AT1G56080 AT3G03360 AT2G43260 AT1G44050 KTI1 AT1G03920 NAC1 AT2G25990 AT4G08780 EXT10 AT5G48175 AT1G54260 AT1G49310 AT2G35470 MTPA2 AT5G55620 AT4G37190 AT4G30450 AT3G15080
AT3G21680 AT2G27790 AT1G50910 AT5G47610 PUX1 AT2G27940 UMAMIT11 LZF1 XTH13 AT5G60460 AT1G30240 ZFP5 AT2G02680 AT5G06630 MEE15 AT3G44440 AT1G57790 DREB1A GASA5 AAP7 AT3G44510 AT5G51520 AT3G48940 AT4G25250 SUMO3
AT5G24100 AT2G04420 AT3G03270 ATSBT5.2 AT4G27900 ATS NAM AT3G45690 AT1G71910 AT5G24170 AT2G46250 ABCG4 AT5G10580 PRP1 AT1G05250 AT5G18920 AT5G49410 XYP1 MEE31 BCAT7 AT4G10330 AT1G58150 RAP2.10 AT1G78550 HRGP1
AT5G47150 FBS2 YSL4 SUC6 E12A11 ICK6 AGP14 AT4G08410 PRA7 AT1G33700 AT1G30515 AT1G47820 AT5G50760 AT1G44970 AT2G37870 CYP96A9 AT2G22270 AT1G60560 AT5G22890 AT1G76590 AT1G62620 AT3G14510 AT4G00960 AT1G49390 AT5G51910
AT3G27550 APRL6 HMT3 AT4G26880 AGP25 FBA7 TFIIIA UGT71C3 RALFL31 AT3G50300 AHP1 AT5G61540 RH1 GATA9 HSA32 AT4G30670 AT3G29635 PDC2 STH AT5G47950 AT1G09220 HAK5 AT1G19900 RHS14 AT1G11100
AT2G27360 AT3G20340 AT3G23190 AAR3 AT3G45110 NAC058 AT4G18670 BNS AT3G26770 AT4G35030 AT5G19970 ECT3 PIP2;4 AT3G19230 TLP11 LRX1 AT1G62870 RHA2A AT1G18490 PUP15 AGP26 AT1G23720 AT5G46040
